Organism: Homo sapiens

Complexes listed under this subunit:
- RAF1, [this subunit] [PDB; PDB:1gua, PDB:3kuc, PDB:1c1y]
- RIAM-Rap1-GTP complex: [this subunit], APBB1IP [CORUM, Compleat; PMID 15469846]
- RIAM-Rap1-GTP-profilin complex: PFN1, [this subunit], APBB1IP [CORUM, Compleat; PMID 15469846]

Subunit: RAP1A